Organism: Flavobacterium psychrophilum (strain ATCC 49511 / DSM 21280 / CIP 103535 / JIP02/86)

Sub-pathway: heme O from protoheme
Step 1 of 1: Protoheme IX farnesyltransferase, gene ctaB (FP2106), UniProt A6H1E4, EC 2.5.1.141
  heme b + (2E,6E)-farnesyl diphosphate + H2O = Fe(II)-heme o + diphosphate [RHEA:28070]
  Location: Cell inner membrane; Multi-pass membrane protein
  Evidence for the pathway: by sequence model

Pathway: heme O biosynthesis (porphyrin-containing compound metabolism) in Flavobacterium psychrophilum (strain ATCC 49511 / DSM 21280 / CIP 103535 / JIP02/86).
